Regulon: GBF3 regulon (part 2 of 2)
Species: Arabidopsis thaliana
Database: PlantRegMap
Regulator gene: AT2G46270, G-box binding factor 3

- AT4G02465, uncharacterized protein: ChIP-seq (seedling)
- AT4G02620, vacuolar ATPase subunit F family protein: ChIP-seq (seedling)
- AT4G02630, Protein kinase superfamily protein: ChIP-seq (seedling)
- AT4G03000, RING/U-box superfamily protein: ChIP-seq (seedling)
- Tic20-IV (AT4G03320), translocon at the inner envelope membrane of chloroplasts 20-IV: ChIP-seq (seedling)
- AT4G04460, Saposin-like aspartyl protease family protein: ChIP-seq (seedling)
- MYB74 (AT4G05100), myb domain protein 74: ChIP-seq (seedling)
- AT4G05350, RING/U-box superfamily protein: ChIP-seq (seedling)
- EDA35 (AT4G05440), temperature sensing protein-like protein: ChIP-seq (seedling)
- AT4G05470, RNI-like superfamily protein: ChIP-seq (seedling)
- AT4G08280, Thioredoxin superfamily protein: ChIP-seq (seedling)
- UMAMIT20 (AT4G08290), nodulin MtN21 /EamA-like transporter family protein: ChIP-seq (seedling)
- CINV2 (AT4G09510), cytosolic invertase 2: ChIP-seq (seedling)
- AT4G09520, Cofactor-independent phosphoglycerate mutase: ChIP-seq (seedling)
- GASA3 (AT4G09600), GAST1 protein homolog 3: ChIP-seq (seedling)
- RPS18C (AT4G09800), S18 ribosomal protein: ChIP-seq (seedling)
- AT4G09965, uncharacterized protein: ChIP-seq (seedling)
- AT4G09970, uncharacterized protein: ChIP-seq (seedling)
- AT4G10500, 2-oxoglutarate (2OG) and Fe(II)-dependent oxygenase superfamily protein: ChIP-seq (seedling)
- AT4G10815, tRNA-Gly: ChIP-seq (seedling)
- AT4G10925, Nuclear transport factor 2 (NTF2) family protein: ChIP-seq (seedling)
- AT4G11000, Ankyrin repeat family protein: ChIP-seq (seedling)
- AT4G11655, Uncharacterized protein family (UPF0497): ChIP-seq (seedling)
- ARCK1 (AT4G11890), Protein kinase superfamily protein: ChIP-seq (seedling)
- ORP2B (AT4G12460), OSBP(oxysterol binding protein)-related protein 2B: ChIP-seq (seedling)
- AT4G12790, P-loop containing nucleoside triphosphate hydrolases superfamily protein: ChIP-seq (seedling)
- AT4G13030, P-loop containing nucleoside triphosphate hydrolases superfamily protein: ChIP-seq (seedling)
- AT4G13130, Cysteine/Histidine-rich C1 domain family protein: ChIP-seq (seedling)
- YUC2 (AT4G13260), Flavin-binding monooxygenase family protein: ChIP-seq (seedling)
- AT4G13495, ncRNA: ChIP-seq (seedling)
- AT4G13575, uncharacterized protein: ChIP-seq (seedling)
- GR-RBP2 (AT4G13850), glycine-rich RNA-binding protein 2: ChIP-seq (seedling)
- RHF1A (AT4G14220), RING-H2 group F1A: ChIP-seq (seedling)
- AT4G14230, CBS domain protein with a domain protein (DUF21): ChIP-seq (seedling)
- AT4G14360, S-adenosyl-L-methionine-dependent methyltransferases superfamily protein: ChIP-seq (seedling)
- IAA14 (AT4G14550), indole-3-acetic acid inducible 14: ChIP-seq (seedling)
- AT4G14805, Bifunctional inhibitor/lipid-transfer protein/seed storage 2S albumin superfamily protein: ChIP-seq (seedling)
- AT4G14980, Cysteine/Histidine-rich C1 domain family protein: ChIP-seq (seedling)
- AT4G15020, hAT transposon superfamily: ChIP-seq (seedling)
- AT4G15240, glycosyltransferase (DUF604): ChIP-seq (seedling)
- AT4G15450, Senescence/dehydration-associated protein-like protein: ChIP-seq (seedling)
- AT4G15563, F-box-like protein: ChIP-seq (seedling)
- AT4G16040, uncharacterized protein: ChIP-seq (seedling)
- AT4G16745, Exostosin family protein: ChIP-seq (seedling)
- AT4G16770, 2-oxoglutarate (2OG) and Fe(II)-dependent oxygenase superfamily protein: ChIP-seq (seedling)
- VRN2 (AT4G16845), VEFS-Box of polycomb protein: ChIP-seq (seedling)
- AT4G17180, O-Glycosyl hydrolases family 17 protein: ChIP-seq (seedling)
- AT4G17470, alpha/beta-Hydrolases superfamily protein: ChIP-seq (seedling)
- AT4G17486, PPPDE putative thiol peptidase family protein: ChIP-seq (seedling)
- AT4G17940, Tetratricopeptide repeat (TPR)-like superfamily protein: ChIP-seq (seedling)
- AT4G18330, Translation elongation factor EF1A/initiation factor IF2gamma family protein: ChIP-seq (seedling)
- GOX3 (AT4G18360), Aldolase-type TIM barrel family protein: ChIP-seq (seedling)
- AT4G18670, Leucine-rich repeat (LRR) family protein: ChIP-seq (seedling)
- CYP707A1 (AT4G19230), cytochrome P450, family 707, subfamily A, polypeptide 1: ChIP-seq (seedling)
- AT4G19670, RING/U-box superfamily protein: ChIP-seq (seedling)
- AT4G20320, CTP synthase family protein: ChIP-seq (seedling)
- AT4G20860, FAD-binding Berberine family protein: ChIP-seq (seedling)
- AT4G20930, 6-phosphogluconate dehydrogenase family protein: ChIP-seq (seedling)
- AT4G21020, Late embryogenesis abundant protein (LEA) family protein: ChIP-seq (seedling)
- emb1417 (AT4G21190), Pentatricopeptide repeat (PPR) superfamily protein: ChIP-seq (seedling)
- AT4G21300, Tetratricopeptide repeat (TPR)-like superfamily protein: ChIP-seq (seedling)
- CRK29 (AT4G21410), cysteine-rich RLK (RECEPTOR-like protein kinase) 29: ChIP-seq (seedling)
- MIR169g (AT4G21595), ncRNA: ChIP-seq (seedling)
- MSRB7 (AT4G21830), methionine sulfoxide reductase B7: ChIP-seq (seedling)
- AT4G22170, F-box protein (DUF295): ChIP-seq (seedling)
- AT4G22290, Ubiquitin-specific protease family C19-related protein: ChIP-seq (seedling)
- AT4G22530, S-adenosyl-L-methionine-dependent methyltransferases superfamily protein: ChIP-seq (seedling)
- CYP706A1 (AT4G22690), cytochrome P450, family 706, subfamily A, polypeptide 1: ChIP-seq (seedling)
- AT4G22770, AT hook motif DNA-binding family protein: ChIP-seq (seedling)
- AT4G22850, SNARE associated Golgi protein family: ChIP-seq (seedling)
- CRK19 (AT4G23270), cysteine-rich RLK (RECEPTOR-like protein kinase) 19: ChIP-seq (seedling)
- AT4G23510, Disease resistance protein (TIR-NBS-LRR class) family: ChIP-seq (seedling)
- AT4G23930, Late embryogenesis abundant (LEA) hydroxyproline-rich glycoprotein family: ChIP-seq (seedling)
- FtsHi1 (AT4G23940), FtsH extracellular protease family: ChIP-seq (seedling)
- AT4G24200, Transcription elongation factor (TFIIS) family protein: ChIP-seq (seedling)
- AT4G24275, uncharacterized protein: ChIP-seq (seedling)
- AT4G24290, MAC/Perforin domain-containing protein: ChIP-seq (seedling)
- AT4G24370, uncharacterized protein: ChIP-seq (seedling)
- AT4G24380, dihydrofolate reductase: ChIP-seq (seedling)
- DIC2 (AT4G24570), dicarboxylate carrier 2: ChIP-seq (seedling)
- AT4G24590, RING finger protein: ChIP-seq (seedling)
- AT4G24610, pesticidal crystal cry8Ba protein: ChIP-seq (seedling)
- NBR1 (AT4G24690), ubiquitin-associated (UBA)/TS-N domain-containing protein / octicosapeptide/Phox/Bemp1 (PB1) domain-containing protein: ChIP-seq (seedling)
- AT4G24700, uncharacterized protein: ChIP-seq (seedling)
- AT4G24790, AAA-type ATPase family protein: ChIP-seq (seedling)
- AT4G24840, oligomeric golgi complex subunit-like protein: ChIP-seq (seedling)
- AMY1 (AT4G25000), alpha-amylase-like protein: ChIP-seq (seedling)
- GA20OX1 (AT4G25420), 2-oxoglutarate (2OG) and Fe(II)-dependent oxygenase superfamily protein: ChIP-seq (seedling)
- AT4G26010, Peroxidase superfamily protein: ChIP-seq (seedling)
- AT4G26240, histone-lysine N-methyltransferase: ChIP-seq (seedling)
- AT4G26280, P-loop containing nucleoside triphosphate hydrolases superfamily protein: ChIP-seq (seedling)
- AT4G26488, ncRNA: ChIP-seq (seedling)
- MAP65-2 (AT4G26760), microtubule-associated protein 65-2: ChIP-seq (seedling)
- SESA1 (AT4G27140), seed storage albumin 1: ChIP-seq (seedling)
- NARA5 (AT4G27600), pfkB-like carbohydrate kinase family protein: ChIP-seq (seedling)
- AT4G27654, uncharacterized protein: ChIP-seq (seedling)
- AT4G27660, uncharacterized protein: ChIP-seq (seedling)
- BGLU9 (AT4G27820), beta glucosidase 9: ChIP-seq (seedling)
- MEB1 (AT4G27860), vacuolar iron transporter (VIT) family protein: ChIP-seq (seedling)
- AT4G27880, Protein with RING/U-box and TRAF-like domain: ChIP-seq (seedling)
- UBC9 (AT4G27960), ubiquitin conjugating enzyme 9: ChIP-seq (seedling)
- MYB41 (AT4G28110), myb domain protein 41: ChIP-seq (seedling)
- AT4G28260, acyl-UDP-N-acetylglucosamine O-acyltransferase: ChIP-seq (seedling)
- AT4G28330, pyrroline-5-carboxylate reductase: ChIP-seq (seedling)
- ABCB24 (AT4G28620), ABC transporter of the mitochondrion 2: ChIP-seq (seedling)
- AT4G29000, Tesmin/TSO1-like CXC domain-containing protein: ChIP-seq (seedling)
- AT4G29790, serine/arginine repetitive matrix protein: ChIP-seq (seedling)
- MTO2 (AT4G29840), Pyridoxal-5'-phosphate-dependent enzyme family protein: ChIP-seq (seedling)
- AT4G29870, Oligosaccharyltransferase complex/magnesium transporter family protein: ChIP-seq (seedling)
- AT4G30470, NAD(P)-binding Rossmann-fold superfamily protein: ChIP-seq (seedling)
- ATS2 (AT4G30580), Phospholipid/glycerol acyltransferase family protein: ChIP-seq (seedling)
- AT4G31360, selenium binding protein: ChIP-seq (seedling)
- SHS1 (AT4G32400), Mitochondrial substrate carrier family protein: ChIP-seq (seedling)
- AT4G32680, uncharacterized protein: ChIP-seq (seedling)
- GLB3 (AT4G32690), hemoglobin 3: ChIP-seq (seedling)
- AT4G32790, Exostosin family protein: ChIP-seq (seedling)
- AUR1 (AT4G32830), ataurora1: ChIP-seq (seedling)
- ADR1-L1 (AT4G33300), ADR1-like 1: ChIP-seq (seedling)
- Tic22-IV (AT4G33350), Tic22-like family protein: ChIP-seq (seedling)
- AT4G33355, Bifunctional inhibitor/lipid-transfer protein/seed storage 2S albumin superfamily protein: ChIP-seq (seedling)
- AT4G33400, Vacuolar import/degradation, Vid27-related protein: ChIP-seq (seedling)
- SPPL1 (AT4G33410), SIGNAL PEPTIDE PEPTIDASE-LIKE 1: ChIP-seq (seedling)
- AT4G33620, Cysteine proteinases superfamily protein: ChIP-seq (seedling)
- CER9 (AT4G34100), RING/U-box superfamily protein: ChIP-seq (seedling)
- AT4G34180, Cyclase family protein: ChIP-seq (seedling)
- AT4G34310, alpha/beta-Hydrolases superfamily protein: ChIP-seq (seedling)
- SQS2 (AT4G34650), squalene synthase 2: ChIP-seq (seedling)
- CIB22 (AT4G34700), LYR family of Fe/S cluster biogenesis protein: ChIP-seq (seedling)
- AT4G35140, Transducin/WD40 repeat-like superfamily protein: ChIP-seq (seedling)
- CST (AT4G35600), Protein kinase superfamily protein: ChIP-seq (seedling)
- AT4G35710, DUF241 domain protein, putative (DUF241): ChIP-seq (seedling)
- AT4G35730, Regulator of Vps4 activity in the MVB pathway protein: ChIP-seq (seedling)
- AT4G35820, 2-oxoglutarate (2OG) and Fe(II)-dependent oxygenase superfamily protein: ChIP-seq (seedling)
- GB2 (AT4G35860), GTP-binding 2: ChIP-seq (seedling)
- LARP1c (AT4G35890), winged-helix DNA-binding transcription factor family protein: ChIP-seq (seedling)
- AT4G35980, uncharacterized protein: ChIP-seq (seedling)
- AT4G35987, S-adenosyl-L-methionine-dependent methyltransferases superfamily protein: ChIP-seq (seedling)
- SAUR9 (AT4G36110), SAUR-like auxin-responsive protein family: ChIP-seq (seedling)
- HB40 (AT4G36740), homeobox protein 40: ChIP-seq (seedling)
- SPT (AT4G36930), basic helix-loop-helix (bHLH) DNA-binding superfamily protein: ChIP-seq (seedling)
- AT4G36945, PLC-like phosphodiesterases superfamily protein: ChIP-seq (seedling)
- CEN2 (AT4G37010), centrin 2: ChIP-seq (seedling)
- AT4G37110, Zinc-finger domain of monoamine-oxidase A repressor R1: ChIP-seq (seedling)
- SMP2 (AT4G37120), Pre-mRNA splicing Prp18-interacting factor: ChIP-seq (seedling)
- AT4G37180, Homeodomain-like superfamily protein: ChIP-seq (seedling)
- AT4G37530, Peroxidase superfamily protein: ChIP-seq (seedling)
- AT4G37710, VQ motif-containing protein: ChIP-seq (seedling)
- HAT22 (AT4G37790), Homeobox-leucine zipper protein family: ChIP-seq (seedling)
- FRS9 (AT4G38170), FAR1-related sequence 9: ChIP-seq (seedling)
- FRS5 (AT4G38180), FAR1-related sequence 5: ChIP-seq (seedling)
- AT4G38330, hemolysin-III integral membrane-like protein: ChIP-seq (seedling)
- BPC5 (AT4G38910), basic pentacysteine 5: ChIP-seq (seedling)
- VHA-C3 (AT4G38920), vacuolar-type H[+]-ATPase C3: ChIP-seq (seedling)
- AT4G38930, Ubiquitin fusion degradation UFD1 family protein: ChIP-seq (seedling)
- BZS1 (AT4G39070), B-box zinc finger family protein: ChIP-seq (seedling)
- AT4G39235, uncharacterized protein: ChIP-seq (seedling)
- AT4G39380, TSL-kinase interacting-like protein: ChIP-seq (seedling)
- AT4G39530, Tetratricopeptide repeat (TPR)-like superfamily protein: ChIP-seq (seedling)
- SK2 (AT4G39540), shikimate kinase 2: ChIP-seq (seedling)
- EMB2453 (AT4G39620), Tetratricopeptide repeat (TPR)-like superfamily protein: ChIP-seq (seedling)
- CYP79B2 (AT4G39950), cytochrome P450, family 79, subfamily B, polypeptide 2: ChIP-seq (seedling)
- AT4G40000, S-adenosyl-L-methionine-dependent methyltransferases superfamily protein: ChIP-seq (seedling)
- AT4G40040, Histone superfamily protein: ChIP-seq (seedling)
- AT4G40042, Microsomal signal peptidase 12 kDa subunit (SPC12): ChIP-seq (seedling)
- APD2 (AT5G01450), RING/U-box superfamily protein: ChIP-seq (seedling)
- AT5G01910, myelin transcription factor: ChIP-seq (seedling)
- MAN6 (AT5G01930), Glycosyl hydrolase superfamily protein: ChIP-seq (seedling)
- AT5G02050, Mitochondrial glycoprotein family protein: ChIP-seq (seedling)
- AT5G02460, Dof-type zinc finger DNA-binding family protein: ChIP-seq (seedling)
- AT5G02830, Tetratricopeptide repeat (TPR)-like superfamily protein: ChIP-seq (seedling)
- AT5G02910, F-box/RNI-like superfamily protein: ChIP-seq (seedling)
- FLA11 (AT5G03170), FASCICLIN-like arabinogalactan-protein 11: ChIP-seq (seedling)
- AT5G03920, F-box protein: ChIP-seq (seedling)
- AT5G04070, NAD(P)-binding Rossmann-fold superfamily protein: ChIP-seq (seedling)
- AT5G04120, Phosphoglycerate mutase family protein: ChIP-seq (seedling)
- BHLH101 (AT5G04150), basic helix-loop-helix (bHLH) DNA-binding superfamily protein: ChIP-seq (seedling)
- AT5G04500, glycosyltransferase family protein 47: ChIP-seq (seedling)
- ADR1-L2 (AT5G04720), ADR1-like 2: ChIP-seq (seedling)
- AT5G05230, RING/U-box superfamily protein: ChIP-seq (seedling)
- CHIL (AT5G05270), Chalcone-flavanone isomerase family protein: ChIP-seq (seedling)
- AT5G05370, Cytochrome b-c1 complex, subunit 8 protein: ChIP-seq (seedling)
- CYC1BAT (AT5G06150), Cyclin family protein: ChIP-seq (seedling)
- AT5G06400, Pentatricopeptide repeat (PPR) superfamily protein: ChIP-seq (seedling)
- AT5G06790, cotton fiber protein: ChIP-seq (seedling)
- AT5G07330, NFU1 iron-sulfur cluster protein: ChIP-seq (seedling)
- Tudor1 (AT5G07350), TUDOR-SN protein 1: ChIP-seq (seedling)
- AT5G07730, uncharacterized protein: ChIP-seq (seedling)
- AT5G07790, uncharacterized protein: ChIP-seq (seedling)
- AT5G07810, SNF2 domain-containing protein / helicase domain-containing protein / HNH endonuclease domain-containing protein: ChIP-seq (seedling)
- AT5G07860, HXXXD-type acyl-transferase family protein: ChIP-seq (seedling)
- PDE340 (AT5G08610), P-loop containing nucleoside triphosphate hydrolases superfamily protein: ChIP-seq (seedling)
- AT5G09370, Bifunctional inhibitor/lipid-transfer protein/seed storage 2S albumin superfamily protein: ChIP-seq (seedling)
- TOC64-V (AT5G09420), translocon at the outer membrane of chloroplasts 64-V: ChIP-seq (seedling)
- DIC3 (AT5G09470), dicarboxylate carrier 3: ChIP-seq (seedling)
- SCPL19 (AT5G09640), serine carboxypeptidase-like 19: ChIP-seq (seedling)
- HPA1 (AT5G10330), histidinol phosphate aminotransferase 1: ChIP-seq (seedling)
- EMP1 (AT5G10840), Endomembrane protein 70 protein family: ChIP-seq (seedling)
- AT5G10960, Polynucleotidyl transferase, ribonuclease H-like superfamily protein: ChIP-seq (seedling)
- HY5 (AT5G11260), Basic-leucine zipper (bZIP) transcription factor family protein: ChIP-seq (seedling)
- AT5G11430, SPOC domain / Transcription elongation factor S-II protein: ChIP-seq (seedling)
- NOXY2 (AT5G11630), uncharacterized protein: ChIP-seq (seedling)
- EMB3135 (AT5G11890), harpin-induced protein: ChIP-seq (seedling)
- AT5G11960, magnesium transporter, putative (DUF803): ChIP-seq (seedling)
- DiT1 (AT5G12860), dicarboxylate transporter 1: ChIP-seq (seedling)
- AT5G13400, Major facilitator superfamily protein: ChIP-seq (seedling)
- AT5G13440, Ubiquinol-cytochrome C reductase iron-sulfur subunit: ChIP-seq (seedling)
- AAC2 (AT5G13490), ADP/ATP carrier 2: ChIP-seq (seedling)
- ABCG6 (AT5G13580), ABC-2 type transporter family protein: ChIP-seq (seedling)
- AT5G14011: ChIP-seq (seedling)
- AT5G14105, uncharacterized protein: ChIP-seq (seedling)
- AT5G15010, Tetratricopeptide repeat (TPR)-like superfamily protein: ChIP-seq (seedling)
- BNQ2 (AT5G15160), BANQUO 2: ChIP-seq (seedling)
- HB30 (AT5G15210), homeobox protein 30: ChIP-seq (seedling)
- AT5G15620, F-box/RNI-like superfamily protein: ChIP-seq (seedling)
- SEP1 (AT5G15800), K-box region and MADS-box transcription factor family protein: ChIP-seq (seedling)
- KIN1 (AT5G15960), stress-responsive protein (KIN1) / stress-induced protein (KIN1): ChIP-seq (seedling)
- AT5G16060, Cytochrome c oxidase biogenesis protein Cmc1-like protein: ChIP-seq (seedling)
- AT5G16090, RAD23 UV excision repair family protein: ChIP-seq (seedling)
- SYN4 (AT5G16270), sister chromatid cohesion 1 protein 4: ChIP-seq (seedling)
- TIC40 (AT5G16620), hydroxyproline-rich glycoprotein family protein: ChIP-seq (seedling)
- TOZ (AT5G16750), Transducin family protein / WD-40 repeat family protein: ChIP-seq (seedling)
- AT5G17160, aspartic/glutamic acid-rich protein: ChIP-seq (seedling)
- AT5G18700, kinase family with ARM repeat domain-containing protein: ChIP-seq (seedling)
- AT5G18710, DNAJ heat shock amino-terminal domain protein, putative (DUF3444): ChIP-seq (seedling)
- AT5G19440, NAD(P)-binding Rossmann-fold superfamily protein: ChIP-seq (seedling)
- CDPK19 (AT5G19450), calcium-dependent protein kinase 19: ChIP-seq (seedling)
- AT5G19730, Pectin lyase-like superfamily protein: ChIP-seq (seedling)
- AT5G19850, alpha/beta-Hydrolases superfamily protein: ChIP-seq (seedling)
- RbcX2 (AT5G19855), Chaperonin-like RbcX protein: ChIP-seq (seedling)
- AT5G19875, uncharacterized protein: ChIP-seq (seedling)
- GONST4 (AT5G19980), golgi nucleotide sugar transporter 4: ChIP-seq (seedling)
- RAN-1 (AT5G20010), RAS-related nuclear protein-1: ChIP-seq (seedling)
- AT5G22460, alpha/beta-Hydrolases superfamily protein: ChIP-seq (seedling)
- AT5G22470, poly ADP-ribose polymerase 3: ChIP-seq (seedling)
- AT5G22540, transmembrane protein, putative (DUF247): ChIP-seq (seedling)
- AT5G22545, uncharacterized protein: ChIP-seq (seedling)
- AT5G22580, Stress responsive A/B Barrel Domain-containing protein: ChIP-seq (seedling)
- MIR162b (AT5G23065), ncRNA: ChIP-seq (seedling)
- AT5G23200, C5orf35: ChIP-seq (seedling)
- AT5G23370, GRAM domain-containing protein / ABA-responsive protein-like protein: ChIP-seq (seedling)
- LCB2 (AT5G23670), long chain base2: ChIP-seq (seedling)
- RUP2 (AT5G23730), Transducin/WD40 repeat-like superfamily protein: ChIP-seq (seedling)
- AT5G23760, Copper transport protein family: ChIP-seq (seedling)
- AGP41 (AT5G24105), arabinogalactan protein 41: ChIP-seq (seedling)
- SQP2 (AT5G24140), squalene monooxygenase 2: ChIP-seq (seedling)
- AT5G24230, Lipase class 3-related protein: ChIP-seq (seedling)
- CYP71A15 (AT5G24950), cytochrome P450, family 71, subfamily A, polypeptide 15: ChIP-seq (seedling)
- AT5G25070, neurofilament light protein: ChIP-seq (seedling)
- AT5G25510, Protein phosphatase 2A regulatory B subunit family protein: ChIP-seq (seedling)
- AT5G25520, SPOC domain / Transcription elongation factor S-II protein: ChIP-seq (seedling)
- AT5G25590, DNA ligase (DUF630 and DUF632): ChIP-seq (seedling)
- RLP52 (AT5G25910), receptor like protein 52: ChIP-seq (seedling)
- AT5G26200, Mitochondrial substrate carrier family protein: ChIP-seq (seedling)
- TOPP8 (AT5G27840), Calcineurin-like metallo-phosphoesterase superfamily protein: ChIP-seq (seedling)
- PTM (AT5G35210), PHD type transcription factor with transmembrane domain protein (PTM): ChIP-seq (seedling)
- AT5G35370, S-locus lectin protein kinase family protein: ChIP-seq (seedling)
- AT5G35660, Glycine-rich protein family: ChIP-seq (seedling)
- CYP79A4P (AT5G35920), cytochrome P450, family 79, subfamily A, polypeptide 4 pseudogene: ChIP-seq (seedling)
- AT5G36160, Tyrosine transaminase family protein: ChIP-seq (seedling)
- PP2C74 (AT5G36250), Protein phosphatase 2C family protein: ChIP-seq (seedling)
- AT5G36925, uncharacterized protein: ChIP-seq (seedling)
- AT5G37070, hypothetical protein (Protein of unknown function, DUF538): ChIP-seq (seedling)
- AT5G37350, Serine/threonine-protein kinase Rio1: ChIP-seq (seedling)
- AT5G37650, hypothetical protein (DUF577): ChIP-seq (seedling)
- TCH2 (AT5G37770), EF hand calcium-binding protein family: ChIP-seq (seedling)
- AT5G38210, Protein kinase family protein: ChIP-seq (seedling)
- AT5G38640, NagB/RpiA/CoA transferase-like superfamily protein: ChIP-seq (seedling)
- AT5G38700, cotton fiber protein: ChIP-seq (seedling)
- EDL2 (AT5G39360), EID1-like 2: ChIP-seq (seedling)
- HB23 (AT5G39760), homeobox protein 23: ChIP-seq (seedling)
- AT5G40150, Peroxidase superfamily protein: ChIP-seq (seedling)
- AT5G40290, HD domain-containing metal-dependent phosphohydrolase family protein: ChIP-seq (seedling)
- AT5G40600, bromodomain testis-specific protein: ChIP-seq (seedling)
- AT5G41550, Disease resistance protein (TIR-NBS-LRR class) family: ChIP-seq (seedling)
- AT5G42000, ORMDL family protein: ChIP-seq (seedling)
- AT5G42060, DEK, chromatin associated protein: ChIP-seq (seedling)
- AT5G42200, RING/U-box superfamily protein: ChIP-seq (seedling)
- AOS (AT5G42650), allene oxide synthase: ChIP-seq (seedling)
- AT5G43260, chaperone protein dnaJ-like protein: ChIP-seq (seedling)
- AT5G43403, ncRNA: ChIP-seq (seedling)
- UPI (AT5G43580), Serine protease inhibitor, potato inhibitor I-type family protein: ChIP-seq (seedling)
- HOT5 (AT5G43940), GroES-like zinc-binding dehydrogenase family protein: ChIP-seq (seedling)
- AT5G44080, Basic-leucine zipper (bZIP) transcription factor family protein: ChIP-seq (seedling)
- AT5G44310, Late embryogenesis abundant protein (LEA) family protein: ChIP-seq (seedling)
- TUB4 (AT5G44340), tubulin beta chain 4: ChIP-seq (seedling)
- DSS1(V) (AT5G45010), DSS1 homolog on chromosome V: ChIP-seq (seedling)
- AT5G45020, Glutathione S-transferase family protein: ChIP-seq (seedling)
- AT5G45180, Flavin-binding monooxygenase family protein: ChIP-seq (seedling)
- RRS1 (AT5G45260), Disease resistance protein (TIR-NBS-LRR class): ChIP-seq (seedling)
- CYP707A3 (AT5G45340), cytochrome P450, family 707, subfamily A, polypeptide 3: ChIP-seq (seedling)
- CLPP4 (AT5G45390), CLP protease P4: ChIP-seq (seedling)
- AT5G46620, uncharacterized protein: ChIP-seq (seedling)
- AT5G46840, RNA-binding (RRM/RBD/RNP motifs) family protein: ChIP-seq (seedling)
- AT5G46900, Bifunctional inhibitor/lipid-transfer protein/seed storage 2S albumin superfamily protein: ChIP-seq (seedling)
- AT5G47530, Auxin-responsive family protein: ChIP-seq (seedling)
- NUDT2 (AT5G47650), nudix hydrolase homolog 2: ChIP-seq (seedling)
- CYP705A5 (AT5G47990), cytochrome P450, family 705, subfamily A, polypeptide 5: ChIP-seq (seedling)
- MET18 (AT5G48120), ARM repeat superfamily protein: ChIP-seq (seedling)
- ADG1 (AT5G48300), ADP glucose pyrophosphorylase 1: ChIP-seq (seedling)
- AT5G48385, FRIGIDA-like protein: ChIP-seq (seedling)
- AT5G48660, B-cell receptor-associated protein 31-like protein: ChIP-seq (seedling)
- AT5G48900, Pectin lyase-like superfamily protein: ChIP-seq (seedling)
- GEX2 (AT5G49150), gamete expressed 2: ChIP-seq (seedling)
- AT5G49152, ncRNA: ChIP-seq (seedling)
- AT5G49320, transmembrane protein, putative (DUF1218): ChIP-seq (seedling)
- AT5G50100, Putative thiol-disulfide oxidoreductase DCC: ChIP-seq (seedling)
- AT5G50120, Transducin/WD40 repeat-like superfamily protein: ChIP-seq (seedling)
- AT5G50170, C2 calcium/lipid-binding and GRAM domain containing protein: ChIP-seq (seedling)
- FUM2 (AT5G50950), FUMARASE 2: ChIP-seq (seedling)
- RHD2 (AT5G51060), NADPH/respiratory burst oxidase protein D: ChIP-seq (seedling)
- GA20OX2 (AT5G51810), gibberellin 20 oxidase 2: ChIP-seq (seedling)
- AT5G52180, transmembrane protein 161AB protein: ChIP-seq (seedling)
- MIR870 (AT5G52797), ncRNA: ChIP-seq (seedling)
- AT5G52800, DNA primase: ChIP-seq (seedling)
- RCAR3 (AT5G53160), regulatory components of ABA receptor 3: ChIP-seq (seedling)
- BOB1 (AT5G53400), HSP20-like chaperones superfamily protein: ChIP-seq (seedling)
- CB5-E (AT5G53560), cytochrome B5 isoform E: ChIP-seq (seedling)
- AT5G53570, Ypt/Rab-GAP domain of gyp1p superfamily protein: ChIP-seq (seedling)
- AT5G53710, uncharacterized protein: ChIP-seq (seedling)
- AT5G53750, CBS domain-containing protein: ChIP-seq (seedling)
- AT5G53840, F-box/RNI-like/FBD-like domains-containing protein: ChIP-seq (seedling)
- AT5G53850, haloacid dehalogenase-like hydrolase family protein: ChIP-seq (seedling)
- AT5G54520, Transducin/WD40 repeat-like superfamily protein: ChIP-seq (seedling)
- TSB1 (AT5G54810), tryptophan synthase beta-subunit 1: ChIP-seq (seedling)
- SGP1 (AT5G54840), Ras-related small GTP-binding family protein: ChIP-seq (seedling)
- RAN3 (AT5G55190), RAN GTPase 3: ChIP-seq (seedling)
- CRR21 (AT5G55740), Tetratricopeptide repeat (TPR)-like superfamily protein: ChIP-seq (seedling)
- AT5G56220, P-loop containing nucleoside triphosphate hydrolases superfamily protein: ChIP-seq (seedling)
- AT5G56350, Pyruvate kinase family protein: ChIP-seq (seedling)
- AT5G57150, basic helix-loop-helix (bHLH) DNA-binding superfamily protein: ChIP-seq (seedling)
- AT5G57410, Afadin/alpha-actinin-binding protein: ChIP-seq (seedling)
- VDAC4 (AT5G57490), voltage dependent anion channel 4: ChIP-seq (seedling)
- AT5G57580, Calmodulin-binding protein: ChIP-seq (seedling)
- AT5G57830, zein-binding protein (Protein of unknown function, DUF593): ChIP-seq (seedling)
- AT5G58750, NAD(P)-binding Rossmann-fold superfamily protein: ChIP-seq (seedling)
- ftsh9 (AT5G58870), FTSH protease 9: ChIP-seq (seedling)
- AT5G59690, Histone superfamily protein: ChIP-seq (seedling)
- AT5G59840, Ras-related small GTP-binding family protein: ChIP-seq (seedling)
- AT5G60030, uncharacterized protein: ChIP-seq (seedling)
- SIZ1 (AT5G60410), DNA-binding protein with MIZ/SP-RING zinc finger, PHD-finger and SAP domain-containing protein: ChIP-seq (seedling)
- AT5G60430, antiporter/ drug transporter: ChIP-seq (seedling)
- AT5G60460, Preprotein translocase Sec, Sec61-beta subunit protein: ChIP-seq (seedling)
- AT5G60610, F-box/RNI-like superfamily protein: ChIP-seq (seedling)
- PIP2;4 (AT5G60660), plasma membrane intrinsic protein 2;4: ChIP-seq (seedling)
- GR-RBP3 (AT5G61030), glycine-rich RNA-binding protein 3: ChIP-seq (seedling)
- HDA05 (AT5G61060), histone deacetylase 5: ChIP-seq (seedling)
- HDA18 (AT5G61070), histone deacetylase of the RPD3/HDA1 superfamily 18: ChIP-seq (seedling)
- PDCB1 (AT5G61130), plasmodesmata callose-binding protein 1: ChIP-seq (seedling)
- AT5G61220, LYR family of Fe/S cluster biogenesis protein: ChIP-seq (seedling)
- AT5G61610, Oleosin family protein: ChIP-seq (seedling)
- APO3 (AT5G61930), APO RNA-binding protein (DUF794): ChIP-seq (seedling)
- AT5G61940, Ubiquitin carboxyl-terminal hydrolase-related protein: ChIP-seq (seedling)
- AT5G62800, Protein with RING/U-box and TRAF-like domain: ChIP-seq (seedling)
- AT5G62820, Uncharacterized protein family (UPF0497): ChIP-seq (seedling)
- AT5G63080, 2-oxoglutarate (2OG) and Fe(II)-dependent oxygenase superfamily protein: ChIP-seq (seedling)
- AT5G63085, Plant thionin family protein: ChIP-seq (seedling)
- AT5G63290, Radical SAM superfamily protein: ChIP-seq (seedling)
- AT5G63350, von willebrand factor A domain protein: ChIP-seq (seedling)
- AT5G63410, Leucine-rich repeat protein kinase family protein: ChIP-seq (seedling)
- AT5G63480, mediator of RNA polymerase II transcription subunit: ChIP-seq (seedling)
- FLS5 (AT5G63600), flavonol synthase 5: ChIP-seq (seedling)
- CHR24 (AT5G63950), chromatin remodeling 24: ChIP-seq (seedling)
- OPT4 (AT5G64410), oligopeptide transporter 4: ChIP-seq (seedling)
- RPN5B (AT5G64760), regulatory particle non-ATPase subunit 5B: ChIP-seq (seedling)
- AT5G65220, Ribosomal L29 family protein: ChIP-seq (seedling)
- AT5G65650, sugar transporter, putative (DUF1195): ChIP-seq (seedling)
- AT5G65760, Serine carboxypeptidase S28 family protein: ChIP-seq (seedling)
- CGR3 (AT5G65810), uncharacterized protein: ChIP-seq (seedling)
- AT5G65850, F-box and associated interaction domains-containing protein: ChIP-seq (seedling)
- ATGRIP (AT5G66030), Golgi-localized GRIP domain-containing protein: ChIP-seq (seedling)
- AT5G66070, RING/U-box superfamily protein: ChIP-seq (seedling)
- AT5G66090, cell wall integrity/stress response component: ChIP-seq (seedling)
- AT5G66290, uncharacterized protein: ChIP-seq (seedling)
- SHI (AT5G66350), Lateral root primordium (LRP) protein-like protein: ChIP-seq (seedling)
- AT5G66660, pectinesterase, putative (DUF677): ChIP-seq (seedling)
- AT5G66670, pectinesterase, putative (DUF677): ChIP-seq (seedling)
- AT5G66755, tRNA-Glu: ChIP-seq (seedling)
- ALC (AT5G67110), basic helix-loop-helix (bHLH) DNA-binding superfamily protein: ChIP-seq (seedling)
- AT5G53260, Seed maturation protein: ChIP-seq (seedling), FunTFBS, motif
- GH3.1 (AT2G14960), Auxin-responsive GH3 family protein: ChIP-seq (seedling), FunTFBS, motif, motif_CE
- PRF5 (AT2G19770), profilin 5: ChIP-seq (seedling), FunTFBS, motif, motif_CE
- NF-YB5 (AT2G47810), nuclear factor Y, subunit B5: ChIP-seq (seedling), FunTFBS, motif, motif_CE
- AK3 (AT3G02020), aspartate kinase 3: ChIP-seq (seedling), FunTFBS, motif, motif_CE
- AT3G59780, Rhodanese/Cell cycle control phosphatase superfamily protein: ChIP-seq (seedling), FunTFBS, motif, motif_CE
- AT5G18380, Ribosomal protein S5 domain 2-like superfamily protein: ChIP-seq (seedling), FunTFBS, motif, motif_CE
- AIG2L (AT5G39720), avirulence induced protein 2 like protein: ChIP-seq (seedling), FunTFBS, motif, motif_CE, motif_DGF (root non hair)
- EDR1 (AT1G08720), Protein kinase superfamily protein: ChIP-seq (seedling), FunTFBS, motif, motif_CE, motif_DGF (seedling)
- AT5G04885, Glycosyl hydrolase family protein: ChIP-seq (seedling), FunTFBS, motif, motif_CE, motif_DGF (seedling)
- AT5G08580, Calcium-binding EF hand family protein: ChIP-seq (seedling), FunTFBS, motif, motif_CE, motif_DGF (seedling)
- AT5G47920, transcription elongation factor: ChIP-seq (seedling), FunTFBS, motif, motif_CE, motif_DGF (seedling)
- AT1G30290, Tetratricopeptide repeat (TPR)-like superfamily protein: ChIP-seq (seedling), FunTFBS, motif, motif_DGF (root)
- DMC1 (AT3G22880), DNA repair (Rad51) family protein: ChIP-seq (seedling), FunTFBS, motif, motif_DGF (seed coat)
- AT1G05120, Helicase protein with RING/U-box domain-containing protein: ChIP-seq (seedling), motif
- LBD1 (AT1G07900), LOB domain-containing protein 1: ChIP-seq (seedling), motif
- AT1G09483, myosin heavy chain, cardiac protein: ChIP-seq (seedling), motif
- TET11 (AT1G18520), tetraspanin11: ChIP-seq (seedling), motif
- ZYP1a (AT1G22260), Myosin heavy chain-related protein: ChIP-seq (seedling), motif
- AT1G43610, Haloacid dehalogenase-like hydrolase (HAD) superfamily protein: ChIP-seq (seedling), motif
- AT1G59950, NAD(P)-linked oxidoreductase superfamily protein: ChIP-seq (seedling), motif
- AT2G05185, uncharacterized protein: ChIP-seq (seedling), motif
- AT2G05430, Ubiquitin-specific protease family C19-related protein: ChIP-seq (seedling), motif
- MCA2 (AT2G17780), PLAC8 family protein: ChIP-seq (seedling), motif
- AtMT4b (AT2G23240), Plant EC metallothionein-like protein, family 15: ChIP-seq (seedling), motif
- AT2G30820, aspartyl/glutamyl-tRNA(Asn/Gln) amidotransferase subunit: ChIP-seq (seedling), motif
- AT2G30945, ncRNA: ChIP-seq (seedling), motif
- CYP81D11 (AT3G28740), Cytochrome P450 superfamily protein: ChIP-seq (seedling), motif
- RLP43 (AT3G28890), receptor like protein 43: ChIP-seq (seedling), motif
- QQS (AT3G30720), qua-quine starch: ChIP-seq (seedling), motif
- AT3G47680, DNA binding protein: ChIP-seq (seedling), motif
- ZR3 (AT3G54826), Zim17-type zinc finger protein: ChIP-seq (seedling), motif
- AT4G05475, RNI-like superfamily protein: ChIP-seq (seedling), motif
- AT4G10360, TRAM, LAG1 and CLN8 (TLC) lipid-sensing domain containing protein: ChIP-seq (seedling), motif
- AT4G11910, STAY-GREEN-like protein: ChIP-seq (seedling), motif
- AT4G16550, HSP20-like chaperone: ChIP-seq (seedling), motif
- NDB3 (AT4G21490), NAD(P)H dehydrogenase B3: ChIP-seq (seedling), motif
- KT5 (AT4G32500), K+ transporter 5: ChIP-seq (seedling), motif
- MIR2111b (AT5G02035), ncRNA: ChIP-seq (seedling), motif
- AT5G02660, ubiquitin carboxyl-terminal hydrolase-like protein, putative (DUF627 and DUF629): ChIP-seq (seedling), motif
- AT5G03495, RNA-binding (RRM/RBD/RNP motifs) family protein: ChIP-seq (seedling), motif
- P5CR (AT5G14800), pyrroline-5- carboxylate (P5C) reductase: ChIP-seq (seedling), motif
- AT5G17660, tRNA (guanine-N-7) methyltransferase: ChIP-seq (seedling), motif
- AT5G22608, uncharacterized protein: ChIP-seq (seedling), motif
- CID6 (AT5G25540), CTC-interacting domain 6: ChIP-seq (seedling), motif
- AT5G26692, Putative membrane lipoprotein: ChIP-seq (seedling), motif
- AT5G32597: ChIP-seq (seedling), motif
- AT5G42610, calcium uniporter (DUF607): ChIP-seq (seedling), motif
- AT5G50140, Ankyrin repeat family protein: ChIP-seq (seedling), motif
- AT5G66520, Tetratricopeptide repeat (TPR)-like superfamily protein: ChIP-seq (seedling), motif
- AT1G62590, pentatricopeptide (PPR) repeat-containing protein: ChIP-seq (seedling), motif, motif_CE
- AT1G73860, P-loop containing nucleoside triphosphate hydrolases superfamily protein: ChIP-seq (seedling), motif, motif_CE
- AT1G75200, flavodoxin family protein / radical SAM domain-containing protein: ChIP-seq (seedling), motif, motif_CE
- NUA (AT1G79280), nuclear pore anchor: ChIP-seq (seedling), motif, motif_CE
- AT2G01080, Late embryogenesis abundant (LEA) hydroxyproline-rich glycoprotein family: ChIP-seq (seedling), motif, motif_CE
- AT2G05765, ncRNA: ChIP-seq (seedling), motif, motif_CE
- AT2G17295, ncRNA: ChIP-seq (seedling), motif, motif_CE
- AT2G23370, cyclin delta-3: ChIP-seq (seedling), motif, motif_CE
- ECP63 (AT2G36640), embryonic cell protein 63: ChIP-seq (seedling), motif, motif_CE
- AT2G37870, Bifunctional inhibitor/lipid-transfer protein/seed storage 2S albumin superfamily protein: ChIP-seq (seedling), motif, motif_CE
- AT2G48130, Bifunctional inhibitor/lipid-transfer protein/seed storage 2S albumin superfamily protein: ChIP-seq (seedling), motif, motif_CE
- EDA4 (AT2G48140), Bifunctional inhibitor/lipid-transfer protein/seed storage 2S albumin superfamily protein: ChIP-seq (seedling), motif, motif_CE
- AT3G24240, Leucine-rich repeat receptor-like protein kinase family protein: ChIP-seq (seedling), motif, motif_CE
- AT3G25240, sulfate/thiosulfate import ATP-binding protein, putative (DUF506): ChIP-seq (seedling), motif, motif_CE
- AT3G55240, Plant protein 1589 of unknown function: ChIP-seq (seedling), motif, motif_CE
- AT5G05220, uncharacterized protein: ChIP-seq (seedling), motif, motif_CE
- NACA3 (AT5G13850), nascent polypeptide-associated complex subunit alpha-like protein 3: ChIP-seq (seedling), motif, motif_CE
- AT5G29560, caleosin-related family protein: ChIP-seq (seedling), motif, motif_CE
- AHG1 (AT5G51760), Protein phosphatase 2C family protein: ChIP-seq (seedling), motif, motif_CE
- CLUB (AT5G54440): ChIP-seq (seedling), motif, motif_CE
- AT5G42510, Disease resistance-responsive (dirigent-like protein) family protein: ChIP-seq (seedling), motif, motif_CE, motif_DGF (root non hair)
- NRT1.7 (AT1G69870), nitrate transporter 1.7: ChIP-seq (seedling), motif, motif_CE, motif_DGF (root)
- MC7 (AT1G79310), metacaspase 7: ChIP-seq (seedling), motif, motif_CE, motif_DGF (seed coat)
- PSBP-2 (AT2G30790), photosystem II subunit P-2: ChIP-seq (seedling), motif, motif_CE, motif_DGF (seed coat)
- PID (AT2G34650), Protein kinase superfamily protein: ChIP-seq (seedling), motif, motif_CE, motif_DGF (seed coat)
- bZIP5 (AT3G49760), basic leucine-zipper 5: ChIP-seq (seedling), motif, motif_CE, motif_DGF (seed coat)
- AT1G56045, Ribosomal protein L41 family: ChIP-seq (seedling), motif, motif_CE, motif_DGF (seedling)
- AT1G67856, RING/U-box superfamily protein: ChIP-seq (seedling), motif, motif_CE, motif_DGF (seedling)
- ABCC13 (AT2G07680), multidrug resistance-associated protein 11: ChIP-seq (seedling), motif, motif_CE, motif_DGF (seedling)
- AT2G39260, regulator of nonsense transcripts UPF2: ChIP-seq (seedling), motif, motif_CE, motif_DGF (seedling)
- AT3G27470, lysine ketoglutarate reductase trans-splicing protein (DUF707): ChIP-seq (seedling), motif, motif_CE, motif_DGF (seedling)
- AT3G55640, Mitochondrial substrate carrier family protein: ChIP-seq (seedling), motif, motif_CE, motif_DGF (seedling)
- ISA3 (AT4G09020), isoamylase 3: ChIP-seq (seedling), motif, motif_CE, motif_DGF (seedling)
- TOM5 (AT5G08040), mitochondrial import receptor subunit TOM5-like protein: ChIP-seq (seedling), motif, motif_CE, motif_DGF (seedling)
- CRN (AT5G13290), Protein kinase superfamily protein: ChIP-seq (seedling), motif, motif_CE, motif_DGF (seedling)
- AT4G05310, Ubiquitin-like superfamily protein: ChIP-seq (seedling), motif, motif_DGF (root non hair)
- CYP81D8 (AT4G37370), cytochrome P450, family 81, subfamily D, polypeptide 8: ChIP-seq (seedling), motif, motif_DGF (root non hair)
- AT2G46850, Protein kinase superfamily protein: ChIP-seq (seedling), motif, motif_DGF (root)
- AT1G16650, S-adenosyl-L-methionine-dependent methyltransferases superfamily protein: ChIP-seq (seedling), motif, motif_DGF (seed coat)
- AT1G62780, dimethylallyl, adenosine tRNA methylthiotransferase: ChIP-seq (seedling), motif, motif_DGF (seed coat)
- HA9 (AT1G80660), H[+]-ATPase 9: ChIP-seq (seedling), motif, motif_DGF (seed coat)
- ABCG7 (AT2G01320), ABC-2 type transporter family protein: ChIP-seq (seedling), motif, motif_DGF (seed coat)
- AT3G05130, paramyosin-like protein: ChIP-seq (seedling), motif, motif_DGF (seed coat)
- AT4G07825, uncharacterized protein: ChIP-seq (seedling), motif, motif_DGF (seed coat)
- AT4G10955, alpha/beta-Hydrolases superfamily protein: ChIP-seq (seedling), motif, motif_DGF (seed coat)
- UGE5 (AT4G10960), UDP-D-glucose/UDP-D-galactose 4-epimerase 5: ChIP-seq (seedling), motif, motif_DGF (seed coat)
- AT4G19010, AMP-dependent synthetase and ligase family protein: ChIP-seq (seedling), motif, motif_DGF (seed coat)
- CMT2 (AT4G19020), chromomethylase 2: ChIP-seq (seedling), motif, motif_DGF (seed coat)
- PHB5 (AT5G14300), prohibitin 5: ChIP-seq (seedling), motif, motif_DGF (seed coat)
- SYP41 (AT5G26980), syntaxin of plants 41: ChIP-seq (seedling), motif, motif_DGF (seed coat)
- AT5G28160, Galactose oxidase/kelch repeat superfamily protein: ChIP-seq (seedling), motif, motif_DGF (seed coat)
- RBCS2B (AT5G38420), Ribulose bisphosphate carboxylase (small chain) family protein: ChIP-seq (seedling), motif, motif_DGF (seed coat)
- AT1G12300, Tetratricopeptide repeat (TPR)-like superfamily protein: ChIP-seq (seedling), motif, motif_DGF (seedling)
- AT1G13000, transmembrane protein, putative (DUF707): ChIP-seq (seedling), motif, motif_DGF (seedling)
- AT1G20816, outer envelope pore-like protein: ChIP-seq (seedling), motif, motif_DGF (seedling)
- AT1G23830, uncharacterized protein: ChIP-seq (seedling), motif, motif_DGF (seedling)
- EMB2766 (AT2G45000), structural constituent of nuclear pore: ChIP-seq (seedling), motif, motif_DGF (seedling)
- NAC048 (AT3G04420), NAC domain containing protein 48: ChIP-seq (seedling), motif, motif_DGF (seedling)
- LPAT5 (AT3G18850), lysophosphatidyl acyltransferase 5: ChIP-seq (seedling), motif, motif_DGF (seedling)
- AT3G20690, F-box and associated interaction domains-containing protein: ChIP-seq (seedling), motif, motif_DGF (seedling)
- AT3G46720, UDP-Glycosyltransferase superfamily protein: ChIP-seq (seedling), motif, motif_DGF (seedling)
- PEN3 (AT3G50110), PTEN 3: ChIP-seq (seedling), motif, motif_DGF (seedling)
- CDS5 (AT3G60620), cytidinediphosphate diacylglycerol synthase 5: ChIP-seq (seedling), motif, motif_DGF (seedling)
- AT4G09500, UDP-Glycosyltransferase superfamily protein: ChIP-seq (seedling), motif, motif_DGF (seedling)
- AT4G17245, RING/U-box superfamily protein: ChIP-seq (seedling), motif, motif_DGF (seedling)
- AT4G20362, ncRNA: ChIP-seq (seedling), motif, motif_DGF (seedling)
- AT4G20690, uncharacterized protein: ChIP-seq (seedling), motif, motif_DGF (seedling)
- AT4G31010, RNA-binding CRS1 / YhbY (CRM) domain-containing protein: ChIP-seq (seedling), motif, motif_DGF (seedling)
- AT5G02860, Pentatricopeptide repeat (PPR) superfamily protein: ChIP-seq (seedling), motif, motif_DGF (seedling)
- ABCF2 (AT5G09930), ABC transporter family protein: ChIP-seq (seedling), motif, motif_DGF (seedling)
- AT5G27470, seryl-tRNA synthetase / serine-tRNA ligase: ChIP-seq (seedling), motif, motif_DGF (seedling)
- PRMT4A (AT5G49020), protein arginine methyltransferase 4A: ChIP-seq (seedling), motif, motif_DGF (seedling)
- AT5G51130, S-adenosyl-L-methionine-dependent methyltransferases superfamily protein: ChIP-seq (seedling), motif, motif_DGF (seedling)
- AT5G52495, tRNA-Leu: ChIP-seq (seedling), motif, motif_DGF (seedling)
- Cpn60beta3 (AT5G56500), TCP-1/cpn60 chaperonin family protein: ChIP-seq (seedling), motif, motif_DGF (seedling)
- ATRAD17 (AT5G66130), RADIATION SENSITIVE 17: ChIP-seq (seedling), motif, motif_DGF (seedling)
- CYTC-2 (AT4G10040), cytochrome c-2: FunTFBS, literature, motif, motif_CE, motif_DGF (seed coat)
